Potter syndrome
KEGG disease H01728
Also called: Potter sequence
Category: Congenital malformation

Potter syndrome is a rare fatal disorder that occurs in sporadic and hereditary forms. It affects predominantly male babies and is accompanied by severe oligohydramnios, polycystic kidney, bilateral renal agenesis, and obstructive uropathy during middle gestational weeks. Renal failure is the main defect in Potter syndrome. Other characteristic features include premature birth, breech presentation, atypical facial appearance, and limb malformations. Severe respiratory insufficiency leads to a fatal outcome in most infants. Potter syndrome has been divided into 4 distinct subgroups. Potter syndrome type I is referred to as autosomal recessive polycystic kidney disease (ARPKD), type II as renal dysplasia, type III as autosomal dominant polycystic kidney disease (ADPKD), and type IV occurs when a longstanding obstruction in either the kidney or ureter leads to cystic kidneys or hydronephrosis. Particularly types II-IV can be part of many syndromes.

Genes:
  (ARPKD) PKHD1 (PKHD1 ciliary IPT domain containing fibrocystin/polyductin)
  (ADPKD) PKD1 (polycystin 1, transient receptor potential channel interacting)
  (ADPKD) PKD2 (polycystin 2, transient receptor potential cation channel)
  (ADPKD) GANAB (glucosidase II alpha subunit)
  (RA) ITGA8 (integrin subunit alpha 8)
  (RA) FGF20 (fibroblast growth factor 20)

Classification:
  Human diseases > Congenital malformations > Congenital malformations of the urinary system
  Human diseases in ICD-11 classification > 20 Developmental anomalies > Structural developmental anomalies primarily affecting one body system > Structural developmental anomalies of the urinary system > LB30  Structural developmental anomalies of kidneys

Comment:
  See also H00542 Polycystic kidney disease.

Cross-references:
  ICD-11: LB30.00
  ICD-10: Q60.6
  MeSH: C536482
  OMIM: 606702 173900 613095 600666 191830 615721

References:
  OSATHANONDH V and POTTER EL. PATHOGENESIS OF POLYCYSTIC KIDNEYS. SURVEY OF RESULTS OF MICRODISSECTION. Arch Pathol 77:510-2 (1964)
  Sarkar S et al. Potter's sequence: a story of the rare, rarer and the rarest. Indian J Pathol Microbiol 58:102-4 (2015) doi:10.4103/0377-4929.151202
  Bergmann C. ARPKD and early manifestations of ADPKD: the original polycystic kidney disease and phenocopies. Pediatr Nephrol 30:15-30 (2015) doi:10.1007/s00467-013-2706-2
  Shastry SM et al. Potter's Sequence. J Clin Neonatol 1:157-9 (2012) doi:10.4103/2249-4847.101705
  Harris PC and Torres VE. Polycystic kidney disease. Annu Rev Med 60:321-37 (2009) doi:10.1146/annurev.med.60.101707.125712
  Porath B et al. Mutations in GANAB, Encoding the Glucosidase IIalpha Subunit, Cause Autosomal-Dominant Polycystic Kidney and Liver Disease. Am J Hum Genet 98:1193-207 (2016) doi:10.1016/j.ajhg.2016.05.004
  Humbert C et al. Integrin alpha 8 recessive mutations are responsible for bilateral renal agenesis in humans. Am J Hum Genet 94:288-94 (2014) doi:10.1016/j.ajhg.2013.12.017
  Barak H et al. FGF9 and FGF20 maintain the stemness of nephron progenitors in mice and man. Dev Cell 22:1191-207 (2012) doi:10.1016/j.devcel.2012.04.018
